Organism: Thermosipho melanesiensis (strain DSM 12029 / CIP 104789 / BI429)

Member: Pyridoxal 5'-phosphate synthase subunit PdxT, gene pdxT (Tmel_1858), UniProt A6LP41, EC 4.3.3.6, 3.5.1.2
  aldehydo-D-ribose 5-phosphate + D-glyceraldehyde 3-phosphate + L-glutamine = pyridoxal 5'-phosphate + L-glutamate + phosphate + 3 H2O + H(+) [RHEA:31507]
  L-glutamine + H2O = L-glutamate + NH4(+) [RHEA:15889]
  Function: Catalyzes the hydrolysis of glutamine to glutamate and ammonia as part of the biosynthesis of pyridoxal 5'-phosphate. The resulting ammonia molecule is channeled to the active site of PdxS.
  Evidence for the pathway: by sequence model

Pathway: pyridoxal 5'-phosphate biosynthesis (cofactor biosynthesis) in Thermosipho melanesiensis (strain DSM 12029 / CIP 104789 / BI429).
